Effects and Impact of Selenium on Human Health, A Review
Effects and Impact of Selenium on Human Health, A Review. Song Bai, et al. Molecules. 2025 Jan;30(1). PMC11721941, F4

Metabolic pathway of selenium
